Reaction: NADH + (S)-2-methyl-3-oxopropanoate + H(+) = (R)-3-hydroxy-2-methylpropanoate + NAD(+)
Mass and charge balanced.
Compounds:
- NADH (MNXM10; chebi:57945), C21H27N7O14P2, charge -2, SMILES NC(=O)C1=CN([C@@H]2O[C@H](COP(=O)([O-])OP(=O)([O-])OC[C@H]3O[C@@H](N4C=NC5=C4N=CN=C5N)[C@H](O)[C@@H]3O)[C@@H](O)[C@H]2O)C=CC1
- (S)-2-methyl-3-oxopropanoate (MNXM1105058; chebi:62413), C4H5O3, charge -1, SMILES C[C@@H](C=O)C(=O)[O-]
- H(+) (MNXM1; mnx:PROTON), H, charge 1, SMILES [H+]
- (R)-3-hydroxy-2-methylpropanoate (MNXM1105920; chebi:141211), C4H7O3, charge -1, SMILES C[C@H](CO)C(=O)[O-]
- NAD(+) (MNXM8; chebi:57540), C21H26N7O14P2, charge -1, SMILES NC(=O)C1=CC=C[N+]([C@@H]2O[C@H](COP(=O)([O-])OP(=O)([O-])OC[C@H]3O[C@@H](N4C=NC5=C4N=CN=C5N)[C@H](O)[C@@H]3O)[C@@H](O)[C@H]2O)=C1

The same reaction in each source database:
- ModelSEED: NAD + (S)-3-Hydroxyisobutyrate = NADH + H+ + (S)-Methylmalonate semialdehyde

Names: 3-Hydroxy-2-methylpropanoate:NAD+ oxidoreductase; R05066; R_HMNO; 3-hydroxyisobutyrate dehydrogenase; 3-hydroxyacyl-CoA dehydrogenase
EC numbers: 1.1.1.31 (3-hydroxyisobutyrate dehydrogenase); 1.1.1.35 (3-hydroxyacyl-CoA dehydrogenase)
Source identifiers: ModelSEED rxn15510, ModelSEED rxn35544
MetaNetX MNXR192599
